EC 3.1.13.1: exoribonuclease II (BRENDA) (part 2 of 4)
Reaction: Exonucleolytic cleavage in the 3'- to 5'- direction to yield nucleoside 5'-phosphates

Metals and ions:
- Ca2+ (may partly substitute for Mg2+, with less efficiency); Synechocystis sp. [Matos 2012]
- K+ (100 mM KCl stimulating); Rattus norvegicus [Kumagai 1985]
- K+ (activating); Escherichia coli, Lacticaseibacillus casei [Nossal 1968, Keir 1964]
- K+ (activation against poly(A), -(U), -(C), RNA and T4 mRNA); Escherichia coli [Gupta 1977]
- K+ (maximum concentration for activation: 0.15 mM at pH 7.4 and 8.0); Lacticaseibacillus casei [Keir 1964]
- K+ (necessary for activity); Escherichia coli, Rattus norvegicus [Spahr 1964, Kumagai 1979]
- K+ (optimum for poly(A) as substrate: 100 mM); Rattus norvegicus [Kumagai 1979]
- K+ (optimum for poly(C) as substrate: 25 mM); Rattus norvegicus [Kumagai 1979]
- K+ (required); Escherichia coli [Cannistraro 2001]
- K+ (required for activity); Mammalia, Drosophila sp. (in: flies), Escherichia coli, Homo sapiens, Saccharomyces cerevisiae, Haloferax volcanii, Caenorhabditis elegans, Embryophyta, Streptomyces coelicolor, Chlamydomonas sp., Synechocystis sp., uncultured Gammaproteobacteria bacterium [Bollenbach 2004]
- KCl (preferred concentration is 50 mM. Activity starts to decrease above 150 mM); Synechocystis sp. [Matos 2012]
- Li+ (can substitute for K+ to a small extend); Escherichia coli [Gupta 1977]
- Mg2+; Escherichia coli [Arraiano 2008]
- Mg2+ (Asp209, but not Asp207, contacting Mg2+ in addition to Asp201, Asp210, and the phosphate group of nt 13); Escherichia coli [Barbas 2008]
- Mg2+ (for catalysis of mRNA but not for substrate binding); Escherichia coli [Amblar 2005]
- Mg2+ (increases activity); Bacillus subtilis [Oussenko 2000]
- Mg2+ (is important for substrate binding of RNase R in the channel as well as for catalysis. Asp278 is predicted to coordinate a Mg2+ at the catalytic center of RNase R); Escherichia coli [Vincent 2009]
- Mg2+ (necessary for activity); Escherichia coli, Homo sapiens, Saccharomyces cerevisiae, Rattus norvegicus [Spahr 1964, Nossal 1968, Schmidt 1978, Ning Kwan 1977, Stevens 1978, Kumagai 1979, Kumagai 1985, Caruccio 1994]
- Mg2+ (optimum: 1 mM); Homo sapiens [Ning Kwan 1977]
- Mg2+ (optimum: 1-2 mM); Rattus norvegicus [Kumagai 1979]
- Mg2+ (optimum: 1.5 mM); Saccharomyces cerevisiae [Stevens 1978]
- Mg2+ (optimum: 2 mM); Escherichia coli [Schmidt 1978]
- Mg2+ (required); Escherichia coli [Cannistraro 2001]
- Mg2+ (required for activity); Mammalia, Drosophila sp. (in: flies), Escherichia coli, Homo sapiens, Saccharomyces cerevisiae, Haloferax volcanii, Caenorhabditis elegans, Embryophyta, Streptomyces coelicolor, Chlamydomonas sp., Synechocystis sp., uncultured Gammaproteobacteria bacterium [Bollenbach 2004]
- Mg2+ (required for activity, preferred concntration is 1 mM); Synechocystis sp. [Matos 2012]
- Mg2+ (required for the catalysis); Escherichia coli [Barbas 2009]
- Mg2+ (required, 5-20 mM optimal concentration); Homo sapiens [Jiang 2002]
- Mg2+ (required, no degradation of the RNA occurs in the absence of Mg2+); Escherichia coli [Song 2016]
- Mg2+ dependent on; Escherichia coli [Matos 2010]
- Mn2+ (can partially replace Mg2+); Homo sapiens, Rattus norvegicus [Ning Kwan 1977, Kumagai 1985]
- Mn2+ (increases activity); Bacillus subtilis [Oussenko 2000]
- Mn2+ (necessary for activity); Escherichia coli, Saccharomyces cerevisiae [Spahr 1964, Stevens 1978]
- Mn2+ (optimum: 0.3 mM, stimulation about two-thirds the rate with Mg2+); Saccharomyces cerevisiae [Stevens 1978]
- Na+ (increases activity against T4 mRNA, can substitute for K+ in activation against T4 mRNA and RNA); Escherichia coli [Gupta 1977]
- NaCl (enzyme is active in NaCl, but the cleavage efficiency is 10times lower when compared to its activity in KCl); Synechocystis sp. [Matos 2012]
- NH4+ (activating); Escherichia coli, Saccharomyces cerevisiae [Nossal 1968, Gupta 1977, Stevens 1978]
- NH4+ (can substitute for K+ to a small extend); Escherichia coli, Lacticaseibacillus casei [Nossal 1968, Gupta 1977, Keir 1964]
- NH4+ (stimulates at pH 9.5 about 100%, optimum: 50 mM); Saccharomyces cerevisiae [Stevens 1978]
- Zn2+ (induces a folding reaction resulting in protein preparations with 50-60% alpha-helical content and 10-20% beta-sheet structure, critical concentration for refolding bigger or equal to 0.1 mM); Trypanosoma brucei [Brecht 2005]

Activators (+):
- cadaverine (can replace missing Mg2+ to a small extent); Escherichia coli [Spahr 1964]
- IPTG (1 mM, after 2 h RNase major protein in cell extracts of E.coli strain BL21(DE3)); Escherichia coli [Amblar 2005]
- putrescine (can replace missing Mg2+ to a small extent); Escherichia coli [Spahr 1964]
- spermidine (can replace missing Mg2+ to a small extent); Escherichia coli [Spahr 1964]
- spermine (activates in absence of K+ the poly(C)- and poly(A)-breakdown); Rattus norvegicus [Kumagai 1979]
- spermine (can replace missing Mg2+ to a small extent); Escherichia coli [Spahr 1964]
- spermine (stimulating); Rattus norvegicus [Kumagai 1985]

Inhibitors (-):
- RNase II activity is blocked by the presence of double-stranded structures on the RNA molecule; Escherichia coli [Arraiano 2008]
- acetylation at enzyme residue Lys501 affects binding of the substrate and decreases the catalytic activity of RNase II; Escherichia coli [Song 2016]
- not inhibited by RNase A-type inhibitor; Homo sapiens [Caruccio 1994]
- 5'-capped mRNA; Saccharomyces cerevisiae [Stevens 1978]
- Ca2+; Escherichia coli [Coburn 1996]
- Ca2+ (competitive inhibitor); Escherichia coli [Spahr 1964]
- DNA oligonucleotide with strong duplex structure and 3' single strand; Escherichia coli [Cannistraro 2001]
- DNA oligonucleotide with strong duplex structure and 5' single strand; Escherichia coli [Cannistraro 2001]
- DNA oligonucleotide with strong duplex structure, 3' and 5' single strand; Escherichia coli [Cannistraro 2001]
- DNA oligonucleotide with weak duplex structure and 3' single strand; Escherichia coli [Cannistraro 2001]
- DNA oligonucleotide with weak duplex structure and 5' single strand; Escherichia coli [Cannistraro 2001]
- DNA oligonucleotide with weak duplex structure, 3' and 5' single strand; Escherichia coli [Cannistraro 2001]
- DNA stem-loop structure (free 3'- and 5'-arms needed for potent inhibition, weaker stem-loops are better inhibitors than their counterpart with a strong duplex); Escherichia coli [Cannistraro 1999]
- ds plasmid DNA; Escherichia coli [Coburn 1996]
- EDTA; Escherichia coli, Spinacia oleracea [Spahr 1964, Hsu-Ching 1991]
- EDTA (metal binding); Escherichia coli [Amblar 2005]
- EDTA complete inhibition; Escherichia coli [Matos 2010]
- mixed RNA-DNA oligonucleotides; Escherichia coli [Cannistraro 1999]
- monovalent or divalent cations (10 mM of Mg2+ reduce activity 2fold, activity barely detectable at 20 mM Mg2+; high concentrations); Escherichia coli [Schmidt 1978]
- monovalent or divalent cations (high concentrations); Escherichia coli [Spahr 1964]
- monovalent or divalent cations (high concentrations; Mg2+-concentrations above 2 mM); Rattus norvegicus [Kumagai 1979]
- Na+ (substrate: artificial polynucleotides); Escherichia coli [Gupta 1977]
- NaCl (a salt concentration of 0.05 M inhibits 50% of the activity, salt optimum: 0.01 M); Homo sapiens [Ning Kwan 1977]
- nicotinamide (NAM); Escherichia coli [Song 2016]
- oligonucleotides (competitive inhibition, fragments bind without being destroyed; small to medium sized); Escherichia coli [Spahr 1964]
- p-chloromercuribenzoate; Rattus norvegicus [Kumagai 1979]
- poly(A) binding protein (inhibits degradation of poly(A)+-strands); Homo sapiens [Caruccio 1994]
- poly(dC) (19 to 29 monomer units chain lenght); Escherichia coli [Cannistraro 2001]
- Poly(G); Rattus norvegicus [Kumagai 1979]
- Poly(U) (strong competitive inhibitor of T4 mRNA-degradation); Escherichia coli [Gupta 1977]
- RNA stem-loop structure (built by repetitive extragenic palindromic sequences; the lower the stability of the RNA-stem, the faster the degradation); Escherichia coli [Guarneros 1991]
- RNA with a 2',3'-cyclic phosphate group (on the potential substrate molecule); Mus musculus [Sporn 1969]
- RNA with a terminal 3'-phosphate group (on the potential substrate molecule); Mus musculus, Rattus norvegicus, Homo sapiens [Sporn 1969, Kumagai 1985, Caruccio 1994]
- Rna with a terminal 5'-phosphate group; Saccharomyces cerevisiae [Stevens 1978]
- rRNA (weak inhibitor of T4 mRNA-degradation); Escherichia coli [Gupta 1977]
- SDS (complete inhibition 10 s after addition of SDS); Escherichia coli [Cannistraro 1999]
- spermine (slight inhibition of poly(U)-degradation); Rattus norvegicus [Kumagai 1979]
- ss DNA oligonucleotides; Escherichia coli, Homo sapiens [Coburn 1996, Caruccio 1994]
- ss DNA oligonucleotides (competitive inhibition, potent inhibitors have a poly(dC)-chain length of 23-29); Escherichia coli [Cannistraro 1999]
- sucrose (slight inhibition, in 1% and 5% sucrose 5% and 20% of the activity inhibited); Escherichia coli [Spahr 1964]
- thymidine nucleotides (potent inhibitor, pTp at a concentration of 0.00004 M inhibits degradation of poly(A) by 60%, pTpT at a concentration of 0.0005 M inhibits degradation of poly(A) by 30%); Mus musculus [Sporn 1969]
- trichostatin A (TSA); Escherichia coli [Song 2016]
- Urea (in 0.5 and 0.05 M urea 58% and 11% of the activity inhibited, complete inhibition at 1 M urea); Escherichia coli [Spahr 1964]
- Urea (loss of 40% of activity in presence of 1.6 M, 60% in presence of 2.4 M and 75% in presence of 3.2 M urea); Mus musculus [Sporn 1969]
- Zn2+ (competitive inhibitor); Escherichia coli [Spahr 1964]

Ki:
- 0.0005 mM for DNA oligonucleotide with weak duplex structure, 3' and 5' single strand (pH 7.2, 23°C); Escherichia coli [Cannistraro 2001]
- 0.0005 mM for polydeoxycytidine (29 monomer units, pH 7.2, 23°C); Escherichia coli [Cannistraro 2001]
- 0.0007 mM for polydeoxycytidine (25 monomer units, pH 7.2, 23°C); Escherichia coli [Cannistraro 2001]
- 0.0008 mM for DNA oligonucleotide with weak duplex structure and 3' single strand (pH 7.2, 23°C); Escherichia coli [Cannistraro 2001]
- 0.0014 mM for DNA oligonucleotide with strong duplex structure, 3' and 5' single strand (pH 7.2, 23°C); Escherichia coli [Cannistraro 2001]
- 0.0015 mM for polydeoxycytidine (23 monomer units, pH 7.2, 23°C); Escherichia coli [Cannistraro 2001]
- 0.0037 mM for DNA oligonucleotide with strong duplex structure and 3' single strand (pH 7.2, 23°C); Escherichia coli [Cannistraro 2001]
- 0.0057 mM for polydeoxycytidine (21 monomer units, pH 7.2, 23°C); Escherichia coli [Cannistraro 2001]
- 0.0148 mM for polydeoxycytidine (19 monomer units, pH 7.2, 23°C); Escherichia coli [Cannistraro 2001]
- 0.0331 mM for DNA oligonucleotide with strong duplex structure and 5' single strand (pH 7.2, 23°C); Escherichia coli [Cannistraro 2001]
- 0.0336 mM for DNA oligonucleotide with weak duplex structure and 5' single strand (pH 7.2, 23°C); Escherichia coli [Cannistraro 2001]
- 0.05 mM for NaCl (salt 0.01 M); Homo sapiens [Ning Kwan 1977]
- 10 mM for EDTA (malE-malF mRNA transcripts incubated at 37°C); Escherichia coli [Amblar 2005]

KM:
- 0.000075 mM for Poly(U); Escherichia coli [Spahr 1964]
- 0.0003 mM for Poly(A) (35-nt poly(A), mutant E542A, at 37°C, in 20 mM Tris-HCl buffer, pH 8, 100 mM KCl, 1 mM MgCl2, and 1 mM dithiothreitol); Escherichia coli [Barbas 2009]
- 0.0004 mM for polyadenosine (pH 7.2, 23°C); Escherichia coli [Cannistraro 2001]
- 0.00125 mM for Poly(A) (35-nt poly(A), wild-type, at 37°C, in 20 mM Tris-HCl buffer, pH 8, 100 mM KCl, 1 mM MgCl2, and 1 mM dithiothreitol); Escherichia coli [Barbas 2009]

kcat:
- 0.41 s-1 for Poly(A) (35-nt poly(A), wild-type, at 37°C, in 20 mM Tris-HCl buffer, pH 8, 100 mM KCl, 1 mM MgCl2, and 1 mM dithiothreitol); Escherichia coli [Barbas 2009]
- 80800 s-1 for Poly(A) (35-nt poly(A), mutant E542A, at 37°C, in 20 mM Tris-HCl buffer, pH 8, 100 mM KCl, 1 mM MgCl2, and 1 mM dithiothreitol); Escherichia coli [Barbas 2009]

kcat/KM:
- 230 mM-1 s-1 for Poly(A) (35-nt poly(A), wild-type, at 37°C, in 20 mM Tris-HCl buffer, pH 8, 100 mM KCl, 1 mM MgCl2, and 1 mM dithiothreitol); Escherichia coli [Barbas 2009]
- 236 mM-1 s-1 for Poly(A) (35-nt poly(A), mutant E542A, at 37°C, in 20 mM Tris-HCl buffer, pH 8, 100 mM KCl, 1 mM MgCl2, and 1 mM dithiothreitol); Escherichia coli [Barbas 2009]

Specific activity:
- 95600 units/mg: one unit is defined as the amount of enzyme producing 0.1 A260 acid-soluble materials in 3 h at 37°C; Chelonia mydas [Katekaew 2006]
- 0.004 µmol/min/mg (substrate: poly(A)); Homo sapiens [Ning Kwan 1977]
- 0.04 µmol/min/mg (activity of the most active fraction, substrate: T4 mRNA); Escherichia coli [Gupta 1977]
- 68.3 µmol/min/mg; Escherichia coli [Coburn 1996]
- 970 µmol/min/mg (pH 8.0, 37°C); Saccharomyces cerevisiae [Stevens 2001]

Function:
- RNase II of Plasmodium falciparum is a non-canonical exoribonuclease that contains a putative RNase II domain (termed PfRNase II). Loss of PfRNase II affects the strict gene counting mechanism that controls monoallelic var gene expression; Plasmodium falciparum [Zhang 2015]
- solution structure of recombinant RC-RNase 2 by heteronuclear NMR technique, overview. The substrate-related residues in the base specificity among native RC-RNases are derived using the chemical shift perturbation on ligand binding; Lithobates catesbeianus [Hsu 2015]
- transcriptomic analysis; Escherichia coli [Pobre 2015]
- evolution (RC-RNase 2, a cytotoxic ribonuclease isolated from oocytes of bullfrog Rana catesbeiana, consists of 105 residues linked with 4 disulfide bridges and belongs to the bovine pancreatic ribonuclease (RNase A) superfamily. Among the RC-RNases, the base preference for RNase 2 is UpG but CpG for RCRNase 4, while RC-RNase possesses the base specificity of both UpG and CpG. RC-RNase 2 or 4 has much lower catalytic activity but only 3fold less cytotoxicity than RC-RNase. The differences of side-chain conformations of subsite residues among RNase A, RC-RNase, RC-RNase 4 and rRNase 2 are related to their distinct catalytic activities and base preferences. Chemical shift perturbations of three RC-RNases with various substrate analogues, overview); Lithobates catesbeianus [Hsu 2015]
- evolution (RNase II is another 3'-5' hydrolytic exoribonuclease from the RNase II family of exoribonucleases); Escherichia coli [Pobre 2015]
- evolution (RNase R is another 3'-5' hydrolytic exoribonuclease from the RNase II family of exoribonucleases); Escherichia coli [Pobre 2015]
- malfunction (RNase II thermolability of the rnb500 phenotype is due to the Cys284Tyr mutation within the RNB domain, which abolishes activity by increasing protein kinetic instability at the nonpermissive temperature. In vivo and in vitro investigation of RNase II mutation(s) that confer the rnb500 phenotype); Escherichia coli [Reis 2019]
- malfunction (RNase R mutants form more biofilms than wild-type cells); Escherichia coli [Pobre 2015]
- malfunction (a specific subclass of var genes called upsA are strongly up-regulated in parasites that expressed a defective PfRNase II (C-terminally tagged with the FKBP destabilization domain) compared to wild-type parasites. Different combinations of up to 3 distinct upsA var genes, together with an upsC var gene, were upregulated simultaneously in single parasite clones); Plasmodium falciparum [Zhang 2015]
- malfunction (instead of A-site cleavage, translational pausing in DELTARNase II cells produces transcripts that are truncated +12 and +28 nucleotides downstream of the A-site codon. Deletion of RNase R has little effect on A-site cleavage. Polynucleotide phosphorylase overexpression restores A-site cleavage activity to DELTARNase II cells); Escherichia coli [Garza-Sanchez 2009]
- metabolism (NF-kappaB-repressing factor phosphorylation regulates transcription elongation via its interactions with 5'->3' exoribonuclease 2 and negative elongation factor. Interleukin-1 has a more drastic effect on NELF-E or XRN2 binding to NKRF than the M1 mutation); Homo sapiens [Rother 2016]
- metabolism (exoribonuclease-mediated gene silencing, mechanism and a more general regulatory role of ribonucleases in dynamic gene expression in Plasmodium falciparum, overview); Plasmodium falciparum [Zhang 2015]
- metabolism (role for RNase II Lys501 acetylation in modulating cell growth during stress conditions); Escherichia coli [Song 2016]
- metabolism (the enzyme is involved in cell motility and biofilm formation); Escherichia coli [Pobre 2015]
- physiological function (RNase II is a 3' to 5' processive exoribonuclease and is the major hydrolytic enzyme in Escherichia coli accounting for about 90% of the total activity. Acetylation of residue Lys501 in RNase II, reversibly controlled by the acetyltransferase Pka and the deacetylase CobB, affects binding of the substrate and decreases the catalytic activity of RNase II. As a consequence, the steady-state level of target RNAs of RNase II may be altered in the cells. Under conditions of slowed growth, the acetylation level of RNase II is elevated and the activity of RNase II decreases, emphasizing the importance of this regulatory process); Escherichia coli [Song 2016]
- physiological function (RNase II protein is essential for vialbilty); Synechocystis sp. [Matos 2012]
- physiological function (RNase II self-interaction and the ability of the protein to assemble into organized cellular structures requires the membrane binding domain. The ability of RNase II to maintain cell viability in the absence of exoribonuclease polynucleotide phosphorylase is markedly diminished when the RNase II cellular structures are lost due to changes in the amphipathicity of the amino-terminal helix); Escherichia coli [Lu 2013]
- physiological function (although genes represent monocistronic units that are expressed in a life cycle stage-specific manner, posttranscriptional regulation via translational repression of mRNA has been observed in parasite stages that transition from the vertebrate host to the Anopheles vector. In Plasmodium falciparum stages that infect human erythrocytes, a subgroup of genes that have been thought to be transcriptionally silent are actually transcribed but degraded immediately by an RNase II that is recruited to these gene loci. This cryptic RNA is not detectable in steady-state RNA but has been detected using nuclear run-on techniques and in mutant RNase II parasites. Nascent RNA degradation controls virulence genes expressed in a monoallelic fashion and noncoding RNAs (ncRNAs), but also a number of housekeeping-like of genes. PfRNase II is recruited to certain gene loci and accelerates the decay of mRNAs and ncRNA. PfRNase II is highly enriched at the promoters and introns of silenced upsA gene loci, and transcription analysis revealed that any nascent transcripts from these genes are only short-lived, cryptic mRNAs. Exoribonuclease-mediated gene silencing, mechanism, overview); Plasmodium falciparum [Zhang 2015]
- physiological function (cytotoxic ribonucleases with antitumor activity are found in the oocytes and early embryos of frogs); Lithobates catesbeianus [Hsu 2015]
- physiological function (interactions between NKRF, 5'->3' exoribonuclease 2 (XRN2) and the negative elongation factor (NELF)-E in HeLa cells. Interleukin IL-1 stimulation leads to decrease in NKRF amino acids 421-429 phosphorylation and dissociation of NELF-E and XRN2 by concomitant resumption of transcription elongation of a synthetic reporter or the endogenous NKRF target gene, interleukin IL-8. 5'->3' exoribonuclease 2 (XRN2) is implicated in inhibition of transcription elongation via the termination of initiated transcripts in many RNA Pol II-dependent promoters); Homo sapiens [Rother 2016]
- physiological function (major hydrolytic exoribonuclease RNase II is associated with the degradosome components endoribonuclease E, RNA helicase B, polynucleotide phosphorylase and enolase. Formation of the RNase II-degradosome complex requires the degradosomal proteins RNA helicase B and polynucleotide phosphorylase as well as a C-terminal domain of endoribonuclease E that contains binding sites for the other degradosomal proteins); Escherichia coli [Lu 2014]
- physiological function (mutants lacking both ribonuclease RNR1 and polynucleotide phosphorylase exhibit embryo lethality. Combination of a RNR1 null mutation with weak polynucleotide phosphorylase mutant alleles leads to chlorotic plants which display a global reduction in RNA abundance. The enzymes catalyze a two-step maturation of mRNA 3' ends, with RNR1 polishing 3' termini created by polynucleotide phosphorylase. The bulky quaternary structure of polynucleotide phosphorylase compared with RNR1 may explain this activity split between the two enzymes. The RNR1 single mutant overaccumulates most mRNA species when compared with the wild type. The excess mRNAs in RNR1 are often present in non-polysomal fractions, and mostly show a substantial increase in stability); Arabidopsis thaliana [Germain 2012]
- physiological function (plays an important role in RelE-independent A-site cleavage); Escherichia coli [Garza-Sanchez 2009]
- physiological function (the RNA steady-state levels in the cell are a balance between synthesis and degradation rates. Although transcription is important, RNA processing and turnover are also key factors in the regulation of gene expression. In Escherichia coli there are three main exoribonucleases (RNase II, RNase R and PNPase) involved in RNA degradation. RNase II, RNase R and PNPase significantly impair the motility of the cells); Escherichia coli [Pobre 2015]
- physiological function (the RNA steady-state levels in the cell are a balance between synthesis and degradation rates. Although transcription is important, RNA processing and turnover are also key factors in the regulation of gene expression. In Escherichia coli there are three main exoribonucleases (RNase II, RNase R and PNPase) involved in RNA degradation. RNase R is a critical enzyme involved in RNA and protein quality control, namely in the degradation of defective tRNAs and rRNAs and is involved in RNA degradation during trans-translation. RNase R is involved in virulence, it affects virulence by altering the motility of the pathogens. RNase II, RNase R and PNPase significantly impair the motility of the cells); Escherichia coli [Pobre 2015]
- stability of RNAse II-RNA interactions and effects on the enzyme reaction mechanism processing and degrading RNA molecules, analysis by surface plasmon resonance and electrophoretic mobility shift Assay, overview; Escherichia coli [Matos 2010]

Expression:
- up-regulated (the activity of RNase R is modulated according to the growth conditions of the cell and is induced under several stress conditions); Escherichia coli [Pobre 2015]

Localisation:
- Cajal bodies; Homo sapiens [Espert 2006]
- exosome, i.e. a macromolecule complex involved in RNA degradation; Saccharomyces cerevisiae [Lorentzen 2008]
- protein TbMP42; Trypanosoma brucei [Brecht 2005]
- cell surface (RNase II is organized into cellular structures that appear to coil around the Escherichia coli cell periphery. The ability of RNase II to maintain cell viability in the absence of exoribonuclease polynucleotide phosphorylase is markedly diminished when the RNase II cellular structures are lost due to changes in the amphipathicity of the amino-terminal helix); Escherichia coli [Lu 2013]
- chloroplast; Spinacia oleracea, Embryophyta [Hsu-Ching 1991, Bollenbach 2004]
- cytoplasm; Homo sapiens [Espert 2006, Bollenbach 2004]
- cytoplasm (neuron); Caenorhabditis elegans [Kennedy 2004]
- cytosol; Escherichia coli, Homo sapiens [Spahr 1964, Schmidt 1978, Ning Kwan 1977]
- membrane (RNase II is associated with the cytoplasmic membrane by its amino-terminal amphipathic helix. The helix also acts as an autonomous transplantable membrane binding domain capable of directing normally cytoplasmic proteins to the membrane); Escherichia coli [Lu 2013]
- microsome; Rattus norvegicus [Kumagai 1979]
- mitochondrion; Solanum tuberosum, Homo sapiens, Saccharomyces cerevisiae, Embryophyta [Gagliardi 2001, Bollenbach 2004]
- nucleolus (DFC region); Homo sapiens [Espert 2006]
- nucleus; Mus musculus, Saccharomyces cerevisiae, Homo sapiens [Sporn 1969, Burkard 2000, Bollenbach 2004]
- polysome; Homo sapiens [Caruccio 1994]
- ribosome; Escherichia coli, Saccharomyces cerevisiae, Lacticaseibacillus casei [Spahr 1964, Stevens 1978, Keir 1964, Krishna 1973]

References:
[Spahr 1964] Spahr, P.F. Purification and properties of ribonuclease II from Escherichia coli (1964), J. Biol. Chem., 239, 3716-3726.
[Nossal 1968] Nossal, N.G.; Singer, M.F. The processive degradation of individual polyribonucleotide chains. I. Escherichia coli ribonuclease II (1968), J. Biol. Chem., 243, 913-922.
[Schmidt 1978] Schmidt, F.J.; McClain, W.H. An Escherichia coli ribonuclease which removes an extra nucleotide from a biosynthetic intermediate of bacteriophage T4 proline transfer RNA (1978), Nucleic Acids Res., 5, 4129-4139.
[Gupta 1977] Gupta, R.S.; Kasai, T.; Schlessinger, D. Purification and some novel properties of Escherichia coli RNase II (1977), J. Biol. Chem., 252, 8945-8949.
[Ning Kwan 1977] Ning Kwan, C. A cytoplasmic exoribonuclease from HeLa cells (1977), Biochim. Biophys. Acta, 479, 322-331.
[Stevens 1978] Stevens, A. An exoribonuclease from Saccharomyces cerevisiae: effect of modifications of 5'-end groups on the hydrolysis of substrates to 5'-mononucleotides (1978), Biochem. Biophys. Res. Commun., 81, 656-661.
[Keir 1964] Keir, H.M.; Mathog, R.H.; Carter, C.E. Purification of a potassium ion-activated RNA, 5'-phosphodiesterase from Lactobacillus casei (1964), Biochemistry, 3, 1188-1193.
[Sporn 1969] Sporn, M.B.; Lazarus, H.M.; Smith, J.M.; Henderson, W.R. Studies on nuclear exoribonucleases. 3. Isolation and properties of the enzyme from normal and malignant tissues of the mouse (1969), Biochemistry, 8, 1698-1706.
[Kumagai 1979] Kumagai, H.; Igarshi, K.; Tanaka, K.; Nakao, H.; Hirose, S. A microsomal exoribonuclease from rat liver (1979), Biochim. Biophys. Acta, 566, 192-199.
[Kumagai 1985] Kumagai, H.; Nakamura, M.; Ozaki, N.; Igarashi, K.; Hirose, S. Purification and mode of action of a microsomal exoribonuclease from rat liver (1985), Biochim. Biophys. Acta, 827, 431-438.
[Cannistraro 1999] Cannistraro, V.J.; Kennell, D. The reaction mechanism of ribonuclease II and its interaction with nucleic acid secondary structures (1999), Biochim. Biophys. Acta, 1433, 170-187.
[Coburn 1996] Coburn, G.A.; Mackie, G.A. Overexpression, purification, and properties of Escherichia coli ribonuclease II (1996), J. Biol. Chem., 271, 1048-1053.
[Caruccio 1994] Caruccio, N.; Ross, J. Purification of a human polyribosome-associated 3'-5'exoribonuclease (1994), J. Biol. Chem., 269, 31814-31821.
[Hsu-Ching 1991] Hsu-Ching, C.; Stern, D.B. Specific ribonuclease activities in spinach chloroplasts promote mRNA maturation and degradation (1991), J. Biol. Chem., 266, 24205-24211.
[Guarneros 1991] Guarneros, G.; Portier, C. Different specificities of ribonuclease II and polynucleotide phosphorylase in 3'-mRNA decay (1991), Biochimie, 73, 543-549.
[Krishna 1973] Krishna, R.V.; Ko, T.S.; Meyhack, B.; Apirion, D. On the localization of ribonucleases in bacteria (1973), FEBS Lett., 29, 105-108.
[Gagliardi 2001] Gagliardi, D.; Perrin, R.; Marechal-Drouard, L.; Grienenberger, J.M.; Leaver, C.J. Plant mitochondrial polyadenylated mRNAs are degraded by a 3'- to 5'-exoribonuclease activity, which proceeds unimpeded by stable secondary structures (2001), J. Biol. Chem., 276, 43541-43547.
[Oussenko 2000] Oussenko, I.A.; Bechhofer, D.H. The yvaJ gene of Bacillus subtilis encodes a 3-to-5exoribonuclease and is not essential in a strain lacking polynucleotide phosphorylase (2000), J. Bacteriol., 182, 2639-2642.
[Stevens 2001] Stevens, A. 5'-Exoribonuclease 1: Xrn1 (2001), Methods Enzymol., 342, 251-259.
[Cannistraro 2001] Cannistraro, V.J.; Kennell, D. Escherichia coli ribonuclease II (2001), Methods Enzymol., 342, 309-330.
[Burkard 2000] Burkard, K.T.D.; Butler, J.S. A nuclear 3'-5' exonuclease involved in mRNA degradation interacts with poly(A) polymerase and the hnRNA protein Np13p (2000), Mol. Cell. Biol., 20, 604-616.
[Jiang 2002] Jiang, T.; Altman, S. A protein subunit of human RNase P, Rpp14, and its interacting partner, OIP2, have 3'->5' exoribonuclease activity (2002), Proc. Natl. Acad. Sci. USA, 99, 5295-5300.
[Amblar 2005] Amblar, M.; Arraiano, C.M. A single mutation in Escherichia coli ribonuclease II inactivates the enzyme without affecting RNA binding (2005), FEBS J., 272, 363-374.
[Espert 2006] Espert, L.; Eldin, P.; Gongora, C.; Bayard, B.; Harper, F.; Chelbi-Alix, M.K.; Bertrand, E.; Degols, G.; Mechti, N. The exonuclease ISG20 mainly localizes in the nucleolus and the Cajal (Coiled) bodies and is associated with nuclear SMN protein-containing complexes (2006), J. Cell. Biochem., 98, 1320-1333.
[Brecht 2005] Brecht, M.; Niemann, M.; Schluter, E.; Muller, U.F.; Stuart, K.; Goringer, H.U. TbMP42, a protein component of the RNA editing complex in african trypanosomes, has endo-exoribonuclease activity (2005), Mol. Cell, 17, 621-630.
[Kennedy 2004] Kennedy, S.; Wang, D.; Ruvkun, G. A conserved siRNA-degrading RNase negatively regulates RNA interference in C. elegans (2004), Nature, 427, 645-649.
[Bollenbach 2004] Bollenbach, T.J.; Schuster, G.; Stern, D.B. Cooperation of endo- and exoribonucleases in chloroplast mRNA turnover (2004), Prog. Nucleic Acid Res. Mol. Biol., 78, 305-337.
[Katekaew 2006] Katekaew, S.; Torikata, T.; Araki, T. The complete amino acid sequence of green turtle (Chelonia mydas) egg white ribonuclease (2006), Protein J., 25, 316-327.
[Barbas 2008] Barbas, A.; Matos, R.G.; Amblar, M.; López-Vinas, E.; Gomez-Puertas, P.; Arraiano, C.M. New insights into the mechanism of RNA degradation by ribonuclease II identification of the residue responsible for setting the RNase II end product (2008), J. Biol. Chem., 283, 13070-13076.
[Vincent 2009] Vincent, H.A.; Deutscher, M.P. The roles of individual domains of RNase R in substrate binding and exoribonuclease activity. The nuclease domain is sufficient for digestion of structured RNA (2009), J. Biol. Chem., 284, 486-494.
[Arraiano 2008] Arraiano, C.M.; Barbas, A.; Amblar, M. Characterizing ribonucleases in vitro examples of synergies between biochemical and structural analysis (2008), Methods Enzymol., 447, 131-160.
[Lorentzen 2008] Lorentzen, E.; Basquin, J.; Tomecki, R.; Dziembowski, A.; Conti, E. Structure of the active subunit of the yeast exosome core, Rrp44: diverse modes of substrate recruitment in the RNase II nuclease family (2008), Mol. Cell, 29, 717-728.
[Barbas 2009] Barbas, A.; Matos, R.G.; Amblar, M.; Lopez-Vinas, E.; Gomez-Puertas, P.; Arraiano, C.M. Determination of key residues for catalysis and RNA cleavage specificity: one mutation turns RNase II into a "SUPER-ENZYME" (2009), J. Biol. Chem., 284, 20486-20498.
[Garza-Sanchez 2009] Garza-Sanchez, F.; Shoji, S.; Fredrick, K.; Hayes, C.S. RNase II is important for A-site mRNA cleavage during ribosome pausing (2009), Mol. Microbiol., 73, 882-897.
[Matos 2010] Matos, R.G.; Barbas, A.; Arraiano, C.M. Comparison of EMSA and SPR for the characterization of RNA-RNase II complexes (2010), Protein J., 29, 394-397.
[Lu 2014] Lu, F.; Taghbalout, A. The Escherichia coli major exoribonuclease RNase II is a component of the RNA degradosome (2014), Biosci. Rep., 34, e00166.
[Lu 2013] Lu, F.; Taghbalout, A. Membrane association via an amino-terminal amphipathic helix is required for the cellular organization and function of RNase II (2013), J. Biol. Chem., 288, 7241-7251.
[Germain 2012] Germain, A.; Kim, S.H.; Gutierrez, R.; Stern, D.B. Ribonuclease II preserves chloroplast RNA homeostasis by increasing mRNA decay rates, and cooperates with polynucleotide phosphorylase in 3 end maturation (2012), Plant J., 72, 96-971.
[Matos 2012] Matos, R.G.; Fialho, A.M.; Giloh, M.; Schuster, G.; Arraiano, C.M. The rnb gene of Synechocystis PCC6803 encodes a RNA hydrolase displaying RNase II and not RNase R enzymatic properties (2012), PLoS ONE, 7, e32690.
[Hsu 2015] Hsu, C.H.; Chang, C.F.; Liao, Y.D.; Wu, S.H.; Chen, C. Solution structure and base specificity of cytotoxic RC-RNase 2 from Rana catesbeiana (2015), Arch. Biochem. Biophys., 584, 70-78 .
[Pobre 2015] Pobre, V.; Arraiano, C. Next generation sequencing analysis reveals that the ribonucleases RNase II, RNase R and PNPase affect bacterial motility and biofilm formation in E. coli (2015), BMC Genomics, 16, 72-83 .
[Rother 2016] Rother, S.; Bartels, M.; Schweda, A.T.; Resch, K.; Pallua, N.; Nourbakhsh, M. NF-kappaB-repressing factor phosphorylation regulates transcription elongation via its interactions with 5'->3' exoribonuclease 2 and negative elongation factor (2016), FASEB J., 30, 174-185 .
[Reis 2019] Reis, F.P.; Barria, C.; Gomez-Puertas, P.; Gomes, C.M.; Arraiano, C.M. Identification of temperature-sensitive mutations and characterization of thermolabile RNase II variants (2019), FEBS Lett., 593, 352-360 .
[Song 2016] Song, L.; Wang, G.; Malhotra, A.; Deutscher, M.P.; Liang, W. Reversible acetylation on Lys501 regulates the activity of RNase II (2016), Nucleic Acids Res., 44, 1979-1988 .
[Zhang 2015] Zhang, Q.; Scherf, A. RNase II A new player enters the game (2015), RNA Biol., 12, 586-589 .